Peptidoglycan biosynthesis in Acinetobacter guillouiae (Acinetobacter genomosp. 11)

Class: Cell wall biogenesis

Member: UDP-N-acetylglucosamine 1-carboxyvinyltransferase, gene murA, UniProt P33986, EC 2.5.1.7
  phosphoenolpyruvate + UDP-N-acetyl-alpha-D-glucosamine = UDP-N-acetyl-3-O-(1-carboxyvinyl)-alpha-D-glucosamine + phosphate [RHEA:18681]
  Location: Cytoplasm
  Function: Cell wall formation. Adds enolpyruvyl to UDP-N-acetylglucosamine. Target for the antibiotic phosphomycin.
  Evidence for the pathway: by sequence model
